adenosine 5'-(hexahydrogen pentaphosphate) (Homo sapiens): relations recorded in Comparative Toxicogenomics Database

adenosine 5'-(hexahydrogen pentaphosphate) is produced from P(1),P(6)-bis(5'-adenosyl)hexaphosphate.